MNXR108686: S-adenosyl-L-methionine:cytochrome-c-L-lysine N6-methyltransferase

Reaction: S-adenosyl-L-homocysteine (MNXM1102167) + H(+) (MNXM1) + Cytochrome c N6-methyl-L-lysine (MNXM96184) = S-adenosyl-L-methionine (MNXM1363767) + Cytochrome c L-lysine (MNXM93296)
Mass and charge balanced.
Compounds:
- S-adenosyl-L-homocysteine (MNXM1102167; chebi:57856), C14H20N6O5S, charge 0, SMILES NC1=NC=NC2=C1N=CN2[C@@H]1O[C@H](CSCC[C@H]([NH3+])C(=O)[O-])[C@@H](O)[C@H]1O
- H(+) (MNXM1; mnx:PROTON), H, charge 1, SMILES [H+]
- Cytochrome c N6-methyl-L-lysine (MNXM96184; keggC:C04061), C8H15N3O2*2, charge 0, SMILES [*]NC(=O)[C@H](CCCCNC)NC([*])=O
- S-adenosyl-L-methionine (MNXM1363767; chebi:59789), C15H23N6O5S, charge 1, SMILES C[S+](CC[C@H]([NH3+])C(=O)[O-])C[C@H]1O[C@@H](N2C=NC3=C2N=CN=C3N)[C@H](O)[C@@H]1O
- Cytochrome c L-lysine (MNXM93296; keggC:C03105), C7H13N3O2*2, charge 0, SMILES [*]NC(=O)[C@H](CCCCN)NC([*])=O
EC numbers: 2.1.1.59 ([cytochrome c]-lysine N-methyltransferase)

The same reaction in each source database:
- KEGG R04145 (S-adenosyl-L-methionine:cytochrome-c-L-lysine N6-methyltransferase): S-Adenosyl-L-methionine + Cytochrome c L-lysine <=> S-Adenosyl-L-homocysteine + Cytochrome c N6-methyl-L-lysine
- ModelSEED rxn06602 (S-Adenosyl-L-methionine:cytochrome-c-L-lysine N6-methyltransferase; R04145): S-Adenosyl-L-methionine + Cytochrome c L-lysine = S-Adenosyl-homocysteine + H+ + Cytochrome c N6-methyl-L-lysine
